Organism: Saccharomyces cerevisiae
Source: iPTMnet
Note: the organism is that of the substrates

Substrates (methylation sites) (4):
- RPL12A (60S ribosomal protein uL11 RPL12A): P2 (UniProt); PMID 18957409
- RPS25B (40S ribosomal protein eS25 RPS25B): P2 (UniProt); PMID 20481588
- RPL12B (60S ribosomal protein uL11 RPL12B): P2 (UniProt); PMID 18957409
- RPS25A (40S ribosomal protein eS25 RPS25A): P2 (UniProt); PMID 20481588

Enzyme: NTM1
